Regulatory module: Module M57: cobalt ion transport
Species: Escherichia coli str. K-12 substr. MG1655
Database: Abasy Atlas
Enriched processes: cobalt ion transport (GO:0006824, q = 3.0e-02); zinc ion transport (GO:0006829, q = 2.1e-02); nickel cation transmembrane transport (GO:0035444, q = 3.0e-02); response to cadmium ion (GO:0046686, q = 1.5e-02); cadmium ion transmembrane transport (GO:0070574, q = 1.5e-02); zinc ion transmembrane transport (GO:0071577, q = 1.5e-02)
Method: natural decomposition of the regulatory network into locally independent modules

Genes:
- zntA: zinc, cadmium and lead efflux system
- zntR: ZntR transcriptional activator
